Coenzyme A biosynthesis in Xanthomonas citri pv. citri (strain 306)

Class: Cofactor biosynthesis

Sub-pathway: CoA from (R)-pantothenate
Step 1 of 5: Type III pantothenate kinase, gene coaX (XAC4017), UniProt Q8PFG5, EC 2.7.1.33
  (R)-pantothenate + ATP = (R)-4'-phosphopantothenate + ADP + H(+) [RHEA:16373]
  Cofactors: NH4(+), K(+)
  Location: Cytoplasm
  Function: Catalyzes the phosphorylation of pantothenate (Pan), the first step in CoA biosynthesis.
  Evidence for the pathway: by sequence model
Step 4 of 5: Phosphopantetheine adenylyltransferase, gene coaD (XAC2526), UniProt Q8PJK5, EC 2.7.7.3
  (R)-4'-phosphopantetheine + ATP + H(+) = 3'-dephospho-CoA + diphosphate [RHEA:19801]
  Cofactors: Mg(2+)
  Location: Cytoplasm
  Function: Reversibly transfers an adenylyl group from ATP to 4'-phosphopantetheine, yielding dephospho-CoA (dPCoA) and pyrophosphate.
  Evidence for the pathway: by sequence model
Step 5 of 5: Dephospho-CoA kinase, gene coaE (XAC3244), UniProt Q8PHK7, EC 2.7.1.24
  3'-dephospho-CoA + ATP = ADP + CoA + H(+) [RHEA:18245]
  Location: Cytoplasm
  Evidence for the pathway: by sequence model
